3-Chloro-cis-1,2-dihydroxycyclohexa-3,5-diene (cpd09316) in ModelSEED biochemistry

formula C6H7ClO2, charge 0, mass 146.0; SMILES O[C@@H]1C=CC=C(Cl)[C@@H]1O; InChIKey CEKJBAXHIQWXBY-RITPCOANSA-N

Synonyms: (1R,2R)-3-chlorocyclohexa-3,5-diene-1,2-diol; 3-chlorobenzene dihydrodiol; chlorobenzene dihydrodiol

KEGG C12837; MetaCyc CPD-10609; ChEBI 19981

Formed in:
- NADH + O2 + H+ + Chlorobenzene => NAD + 3-Chloro-cis-1,2-dihydroxycyclohexa-3,5-diene (rxn04671, EC 1.14.12.-)
- NADH + H+ + 3-Chlorocatechol => NAD + 3-Chloro-cis-1,2-dihydroxycyclohexa-3,5-diene (rxn04672, EC 1.3.1.19)